Citrate cycle (TCA cycle) in an organism that the file does not name
Subsystem of OptFlux repository model iFF708, a genome-scale metabolic model of an organism that the file does not name. It holds 15 reactions.

- CoA + ATP + itaconate ⇌ ADP + itaconyl-CoA + phosphate in the mitochondria. Succinyl-CoA ligase [ADP-forming] subunit alpha, mitochondrial, no gene assigned.
- CoA + ATP + succinate ⇌ ADP + succinyl-CoA + phosphate in the mitochondria. Succinyl-CoA ligase [ADP-forming] subunit beta, mitochondrial, no gene assigned.
- isocitrate + NADP(+) → NADPH + oxalosuccinate in the cytosol. Isocitrate dehydrogenase [NADP], no gene assigned.
- oxalosuccinate → 2-oxoglutarate + CO2 in the cytosol. Isocitrate dehydrogenase [NADP], no gene assigned.
- oxalosuccinate → 2-oxoglutarate + CO2 in the cytosol. Isocitrate dehydrogenase [NADP], cytoplasmic, no gene assigned.
- isocitrate + NADP(+) → NADPH + oxalosuccinate in the cytosol. Isocitrate dehydrogenase [NADP], cytoplasmic, no gene assigned.
- acetyl-CoA + oxaloacetate → CoA + citrate in the cytosol. Citrate synthase, peroxisomal, no gene assigned.
- acetyl-CoA + oxaloacetate → CoA + citrate in the mitochondria. Citrate synthase, mitochondrial, no gene assigned.
- citrate ⇌ isocitrate in the mitochondria. Probable aconitate hydratase 2, no gene assigned.
- NADP(+) + isocitrate → NADPH + oxalosuccinate in the mitochondria. Isocitrate dehydrogenase [NADP], mitochondrial, no gene assigned.
- oxalosuccinate → CO2 + 2-oxoglutarate in the mitochondria. Isocitrate dehydrogenase [NADP], mitochondrial, no gene assigned.
- CoA + NAD(+) + 2-oxoglutarate → succinyl-CoA + NADH + CO2 in the mitochondria. Alpha-ketoglutarate dehydrogenase, no gene assigned.
- citrate ⇌ isocitrate in the mitochondria. Aconitate hydratase, mitochondrial, no gene assigned.
- isocitrate + NAD(+) → NADH + CO2 + 2-oxoglutarate in the mitochondria. Isocitrate dehydrogenase [NAD] subunit 1, mitochondrial, no gene assigned.
- acetyl-CoA + oxaloacetate → CoA + citrate in the mitochondria. Citrate synthase 3, no gene assigned.